Pathway figure: Mechanism of Activation for the Non-Canonical and Alternative NLRP3 Inflammasome Pathways
Paper: The NLRP3 Inflammasome: An Overview of Mechanisms of Activation and Regulation. Nathan Kelley, et al. Int J Mol Sci. 2019 Jul;20(13):3328. PMC6651423, F2
Possible Homo sapiens genes, matched automatically to the figure's text: NLRP3, TLR4, MYD88, RIPK1, FADD, NEK7

Caption: Mechanism of Activation for the Non-Canonical and Alternative NLRP3 Inflammasome Pathways. Non-canonical NLRP3 inflammasome activation (left) is induced by LPS internalization into the cytosol by transfection or infection. Caspase-11/4/5 induces pyroptosis through the cleavage of GSDMD. This process also activates pannexin-1 through caspase-11 to release ATP and induce K+ efflux, which drives NLRP3 inflammasome assembly and release of IL-1β. The alternative NLRP3 inflammasome (right) is activated in human monocytes in response to LPS and requires receptor-interacting serine/threonine-protein kinase 1 (RIPK1), FADD, and caspase-8 for its activation. This pathway is K+ efflux independent and does not induce pyroptosis.
